# Cyclin A2-CDK1 complex
Organism: Mus musculus
Complex Portal accession: CPX-2062
Assembly: Heterodimer

Contributes to G1 to S and G2 to M cell cycle progression in somatic cells by activating DNA replication and preventing subsequent re-replication. Complex formation enables substrate binding to the kinase, leads to a rearrangement of the catalytic site and exposes Thr-161 of CDK1 for phosphorylation and subsequent activation.

Gene Ontology: cyclin A2-CDK1 complex (GO:0097122); G1/S transition of mitotic cell cycle (GO:0000082); G2/M transition of mitotic cell cycle (GO:0000086); cyclin-dependent protein kinase activity (GO:0097472)

Components:
1. Cdk1 (Cyclin-dependent kinase 1, UniProt P11440), 1 copy
2. Ccna2 (Cyclin-A2, UniProt P51943), 1 copy

EC: 2.7.11.22, 2.7.11.23
Rhea reactions: RHEA:17989, RHEA:10216, RHEA:46608
Evidence: physical interaction evidence used in manual assertion (ECO:0000353); intact:EBI-2409853